ModelSEED biochemistry: compounds

1,5-diazabicyclononane (cpd24611): formula C7H15N2, charge 1, mass 126.0; SMILES C1CNC2CCC[NH+]2C1; InChIKey IHGJZNUBLMAEGL-UHFFFAOYSA-O; MetaCyc CPD-6122; reaction: 1-(3-aminopropyl)-pyrrolinium <=> H+ + 1,5-diazabicyclononane (rxn24159)
o-topolin (cpd24616): formula C12H13N5O, charge 0, mass 243.0; SMILES Oc1ccccc1CNc1ncnc2c1NCN2; InChIKey IDKDLXDWOYHNGL-UHFFFAOYSA-N; MetaCyc CPD-6161
p-topolin (cpd24617): formula C12H13N5O, charge 0, mass 243.0; SMILES Oc1ccc(CNc2ncnc3c2NCN3)cc1; InChIKey PYCVMXJTRFADRI-UHFFFAOYSA-N; MetaCyc CPD-6162
GA43 (cpd24622): formula C20H23O8, charge -3, mass 394.0; SMILES C=C1C[C@]23C[C@@H]1CC[C@H]2[C@]1(C(=O)[O-])C[C@H](O)[C@H](O)[C@@](C)(C(=O)[O-])[C@H]1[C@@H]3C(=O)[O-]; InChIKey FQTLNSKVFLETSS-CSOCUSCISA-K; synonyms gibberellin A43; MetaCyc CPD-6222; reaction: O2 + 2-Oxoglutarate + GA13 => CO2 + Succinate + GA43 (rxn24169)
GA46 (cpd24623): formula C20H23O7, charge -3, mass 378.0; SMILES C=C1C[C@]23C[C@@H]1CC[C@H]2[C@]1(C(=O)[O-])C[C@H](O)C[C@@](C)(C(=O)[O-])[C@H]1[C@@H]3C(=O)[O-]; InChIKey FDSHYIREUMEWEX-UZMKBTEQSA-K; synonyms gibberellin A46; MetaCyc CPD-6223; reaction: O2 + 2-Oxoglutarate + GA25 => CO2 + Succinate + GA46 (rxn24170)
(2betaOH)-GA28 (cpd24625): formula C20H23O9, charge -3, mass 410.0; SMILES C=C1C[C@]23C[C@@]1(O)CC[C@H]2[C@]1(C(=O)[O-])C[C@H](O)[C@H](O)[C@@](C)(C(=O)[O-])[C@H]1[C@@H]3C(=O)[O-]; InChIKey DYVHOWCHNAWQBM-YBBILEQGSA-K; synonyms (2betaOH)-gibberellin 28; (2betaOH)-gibberellin28; MetaCyc CPD-6226; reaction: O2 + 2-Oxoglutarate + GA28 => CO2 + Succinate + (2betaOH)-GA28 (rxn24174)
CPD-6242 (cpd24627): formula C13H20N2O7R2, charge 0; SMILES *C(=O)[C@@H]1C[C@@H](O[C@H]2O[C@H](CO)[C@@H](O)[C@H](O)[C@H]2NC(C)=O)CN1*; synonyms a protein-O-(N-acetyl-D-glucosaminyl)-trans-4-hydroxy-L-proline; MetaCyc CPD-6242; reaction: UDP-N-acetylglucosamine + Protein-hydroxyprolines <=> UDP + H+ + CPD-6242 (rxn17580)
N-P-tosyl-L-lysinechloromethyl ketone (cpd24629): formula C14H20ClNO3S, charge 0, mass 317.0; SMILES Cc1ccc(S(=O)(=O)N[C@@H](CC(C)C)C(=O)CCl)cc1; InChIKey TYQCGWOGNUOQAR-ZDUSSCGKSA-N; MetaCyc CPD-6302
[procollagen] trans 4-hyroxy-L-proline (cpd24630): formula C5H7NO2R2, charge 0; SMILES *C(=O)[C@@H]1CC(O)CN1*; synonyms CPD-6321; [procollagen]-4-hyroxy-L-proline; a [hypoxia inducible factor (HIF) alpha subunit]-trans 4-hyroxy-L-proline; a [procollagen] trans 4-hyroxy-L-proline; a [procollagen]-(2S,4R)-4-hydroxy-L-proline; procollagen-4-hyroxy-L-proline; MetaCyc CPD-6321, HIF-alpha-subunit-4-OH-Proline; reaction: O2 + 2-Oxoglutarate + Procollagen L-proline <=> CO2 + Succinate + [procollagen] trans 4-hyroxy-L-proline (rxn17063)
2-hydroxy-7-methoxy-1,4-benzoxazin-3-one (cpd24632): formula C9H9NO4, charge 0, mass 195.0; SMILES COc1ccc2c(c1)OC(=O)C(O)N2; InChIKey VCRUCUHWUFIDDX-UHFFFAOYSA-N; synonyms HMBOA; MetaCyc CPD-6404
benzoxazin-3-one (cpd24633): formula C8H7NO2, charge 0, mass 149.0; SMILES O=C1COc2ccccc2N1; InChIKey QRCGFTXRXYMJOS-UHFFFAOYSA-N; MetaCyc CPD-6405
methylbenzoate (cpd24635): formula C8H8O2, charge 0, mass 136.0; SMILES COC(=O)c1ccccc1; InChIKey QPJVMBTYPHYUOC-UHFFFAOYSA-N; synonyms Benzoic acid, methyl ester; Methyl benzenecarboxylate; Methyl benzoate; benzoic acid methyl ester; methyl benzenecarboxylate; methyl benzoate; KEGG C20645; MetaCyc CPD-6441; ChEBI 72775; reaction: S-Adenosyl-homocysteine + methylbenzoate => S-Adenosyl-L-methionine + Benzoate (rxn24198)
3,4-dihydroxy-2-butanone (cpd24636): formula C4H8O3, charge 0, mass 104.0; SMILES CC(=O)C(O)CO; InChIKey SEYLPRWNVFCVRQ-UHFFFAOYSA-N; synonyms tetrolose; MetaCyc CPD-6485
2-(2-hydroxy-7-methoxy-1,4-benzoxazin-3-one)-beta-D-glucopyranose (cpd24637): formula C16H21NO10, charge 0, mass 387.0; SMILES COc1ccc2c(c1)OC(O[C@@H]1O[C@H](CO)[C@@H](O)[C@H](O)[C@H]1O)C(=O)N2OC; InChIKey UOASSFRPBORTCT-VUKMKVSNSA-N; synonyms HDMBOA-Glc; HMDBOA-Glc; HMDBOA-glucoside; MetaCyc CPD-6561; reaction: S-Adenosyl-L-methionine + (2R)-4-hydroxy-7-methoxy-3-oxo-3,4-dihydro-2H-1,4-benzoxazin-2-yl beta-D-glucopyranoside <=> S-Adenosyl-homocysteine + H+ + 2-(2-hydroxy-7-methoxy-1,4-benzoxazin-3-one)-beta-D-glucopyranose (rxn24229)
alamethicin (cpd24639): formula C93H154N22O24, charge 0, mass 1962.0; SMILES CC(=O)NC(C)(C)C(=O)N1CCC[C@H]1C(=O)NC(C)(C)C(=O)N[C@H](C)C(=O)NC(C)(C)C(=O)N[C@H](C)C(=O)N[C@H](CCC(N)=O)C(=O)NC(C)(C)C(=O)N[C@H](C(=O)NC(C)(C)C(=O)NCC(=O)N[C@H](CC(C)C)C(=O)NC(C)(C)C(=O)N1CCC[C@H]1C(C)[NH2+][C@@H](C(=O)NC(C)(C)C(=O)NC(C)(C)C(=O)N[C@@H](CCC(=O)[O-])C(=O)N[C@@H](CCC(N)=O)C(=O)N[C@H](CO)Cc1ccccc1)C(C)C)C(C)C; InChIKey VFBOWGAHHRQZOX-FHNJTWRLSA-N; synonyms U22324; MetaCyc CPD-6601
4-O-met-DIBOA-Glc (cpd24643): formula C15H19NO9, charge 0, mass 357.0; SMILES CON1C(=O)C(OC2O[C@H](CO)[C@@H](O)[C@H](O)[C@H]2O)Oc2ccccc21; InChIKey SXGAXOMQODZFEX-QUNQUYFKSA-N; synonyms 4-O-methyl-DIBOA-glucoside; MetaCyc CPD-6627; reaction: S-Adenosyl-L-methionine + (2R)-4-hydroxy-3-oxo-3,4-dihydro-2H-1,4-benzoxazin-2-yl beta-D-glucopyranoside <=> S-Adenosyl-homocysteine + H+ + 4-O-met-DIBOA-Glc (rxn23188)
(2S,3S)-3-hydroxypyrrolidine-2-carboxylic acid (cpd24644): formula C5H9NO3, charge 0, mass 131.0; SMILES O=C([O-])[C@H]1[NH2+]CC[C@@H]1O; InChIKey BJBUEDPLEOHJGE-IMJSIDKUSA-N; synonyms (2S,3S)-3-hydroxypyrrolidinium-2-carboxylate; (3S)-3-hydroxy-L-proline; 3-trans-hydroxy-L-proline; 3-hydroxy-L-proline; trans-3-hydroxy-L-proline; trans-L-3-hydroxyproline; L-threo-3-hydroxyproline; trans-3-Hydroxy-L-proline; KEGG C05147; MetaCyc CPD-664; ChEBI 57938; obsolete
1D-myo-inositol (6)-monophosphate (cpd24647): formula C6H11O9P, charge -2, mass 260.0; SMILES O=P([O-])([O-])O[C@H]1[C@H](O)[C@H](O)[C@H](O)[C@@H](O)[C@@H]1O; InChIKey INAPMGSXUVUWAF-XCMZKKERSA-L; synonyms (1R,2R,3R,4R,5R,6S)-2,3,4,5,6-pentahydroxycyclohexyl phosphate; 1D-myo-inositol 6-monophosphate; 1D-myo-inositol 6-phosphate; D-myo-inositol 6-monophosphate; D-myo-inositol (6)-monophosphate; D-myo-inositol (6)-monophosphate(2-); D-myo-inositol (6)-phosphate; D-myo-inositol (6)-phosphate(2-); MetaCyc CPD-6702; ChEBI 64841; reaction: H2O + 1D-myo-inositol (6)-monophosphate => Phosphate + L-Inositol (rxn21254)
8-prenyl-5,7,4'-trihydroxyisoflavone (cpd24648): formula C20H17O5, charge -1, mass 338.0; SMILES CC(C)=CCc1c([O-])cc(O)c2c(=O)c(-c3ccc(O)cc3)coc12; InChIKey YGCCASGFIOIXIN-UHFFFAOYSA-M; synonyms lupiwighteone; MetaCyc CPD-6721; reaction: DMAPP + Genistein => PPi + 8-prenyl-5,7,4'-trihydroxyisoflavone (rxn24438)
3'-prenyl-5,7,4'-trihydroxyisoflavone (cpd24649): formula C20H17O5, charge -1, mass 338.0; SMILES CC(C)=CCc1cc(-c2coc3cc([O-])cc(O)c3c2=O)ccc1O; InChIKey SWDSVBNAMCDHTF-UHFFFAOYSA-M; synonyms isowighteone; MetaCyc CPD-6722; reaction: DMAPP + Genistein => PPi + 3'-prenyl-5,7,4'-trihydroxyisoflavone (rxn24437)
1,3,5,6-tetrahydroxyxanthone (cpd24661): formula C13H6O6, charge -2, mass 260.0; SMILES O=c1c2ccc([O-])c(O)c2oc2cc([O-])cc(O)c12; InChIKey CCEBJWKUMKKCDF-UHFFFAOYSA-L; MetaCyc CPD-6886; reaction: NADPH + O2 + 1,3,5-Trihydroxyxanthone => H2O + NADP + 1,3,5,6-tetrahydroxyxanthone (rxn24303)
6-guanidinohexanoate (cpd24662): formula C7H15N3O2, charge 0, mass 173.0; SMILES NC(=[NH2+])NCCCCCC(=O)[O-]; InChIKey NSDYIDKTTPXCRH-UHFFFAOYSA-N; synonyms 6-guanidinohexanoic acid; epsilon-guanidinocaproate; MetaCyc CPD-6943
beta-guinidoxypropionamide (cpd24663): formula C4H11N4O2, charge 1, mass 146.0; SMILES NC(=[NH2+])NOCCC(N)=O; InChIKey YIKFZYLCEQFNSC-UHFFFAOYSA-O; MetaCyc CPD-6944; reaction: O2 + Canavanine => H2O + CO2 + beta-guinidoxypropionamide (rxn59679)
delta-guanidovaleramide (cpd24664): formula C6H15N4O, charge 1, mass 158.0; SMILES NC(=[NH2+])NCCCCC(N)=O; InChIKey SXCPWPDVSBBIAL-UHFFFAOYSA-O; MetaCyc CPD-6945; reaction: O2 + Homoarginine => H2O + CO2 + delta-guanidovaleramide (rxn60442)
psi-taraxasterol (cpd24665): formula C30H50O, charge 0, mass 426.0; SMILES CC1=CC[C@]2(C)CC[C@]3(C)C(CCC4[C@@]5(C)CC[C@H](O)C(C)(C)C5CC[C@]43C)C2[C@@H]1C; InChIKey NGFFRJBGMSPDMS-VPUBHQHASA-N; MetaCyc CPD-6950
3,5-dihydro-5-methylidene-4H-imidazol-4-one (cpd24666): formula C8H10N3O2R2, charge 1, mass 196.0; SMILES *[NH2+]C(C)C1=NC(=C)C(=O)N1CC(*)=O; synonyms 4-methylidene-imidazole-5-one; CPD-6952; MIO; a 4-methylidene-imidazole-5-one cofactor; MetaCyc CPD-6952; reaction: Protein-Ala-Ser-Gly <=> 2 H2O + 3,5-dihydro-5-methylidene-4H-imidazol-4-one (rxn43928)
alpha-viniferin (cpd24668): formula C42H30O9, charge 0, mass 678.0; SMILES Oc1ccc(C2Oc3cc(O)cc4c3C2c2cc(O)cc3c2C(c2cc(O)cc5c2C4C(c2ccc(O)cc2)O5)C(c2ccc(O)cc2)O3)cc1; InChIKey KUTVNHOAKHJJFL-UHFFFAOYSA-N; MetaCyc CPD-6961
dihydropinosylvin monomethylether (cpd24669): formula C15H16O2, charge 0, mass 228.0; SMILES COc1cc(O)cc(CCc2ccccc2)c1; InChIKey HPEFWCAKFRCLBD-UHFFFAOYSA-N; MetaCyc CPD-6965
CBBP (cpd24670): formula C19H32Cl2P, charge 1, mass 361.0; SMILES CCCC[P+](CCCC)(CCCC)Cc1ccc(Cl)cc1Cl; InChIKey OAGIOQZKOZPWKF-UHFFFAOYSA-N; synonyms chlorfonium; chlorphonium; phosphon; phosphon D; MetaCyc CPD-6966
1-piperidinecarboxylic acid, 6-(trimethylammonio)thymyl ester, chloride (cpd24671): formula C19H31N2O2, charge 1, mass 319.0; SMILES Cc1cc(OC(=O)N2CCCCC2)c(C(C)C)cc1[N+](C)(C)C; InChIKey DAWHVWFOONWLEZ-UHFFFAOYSA-N; synonyms 5-isopropyl-N,N,N,2-tetramethyl-4-[(1-piperidinylcarbonyl)oxy]anilinium; AMO-1618; N,N,N,2-tetramethyl-5-(1-methylethyl)-4-((1-piperidinylcarbonyl)oxy)benzenaminium; N,N,N,2-tetramethyl-5-(1-methylethyl)-4-((1-piperidinylcarbonyl)oxy)benzenaminium chloride; ammonium, (5-hydroxycarvacryl)trimethyl-, chloride, 1-piperidinecarboxylate; amo-1618; carbamic acid, N,N-pentamethylene-, 4-dimethylaminothymyl ester, methochloride; MetaCyc CPD-15299, CPD-6967
GA15 (closed lactone form) (cpd24672): formula C20H25O4, charge -1, mass 330.0; SMILES C=C1C[C@]23C[C@H]1CC[C@H]2[C@@]12CCC[C@](C)(C(=O)OC1)[C@H]2[C@@H]3C(=O)[O-]; InChIKey MXCOJKLBLFWFNI-IATJTFMBSA-M; synonyms GA15; Gibberellin A15; gibberellin A15; gibberellin A15 (closed lactone form); KEGG C14162; MetaCyc CPD-6971; obsolete
GA37 (closed lactone form) (cpd24673): formula C20H25O5, charge -1, mass 346.0; SMILES C=C1C[C@]23C[C@H]1CC[C@H]2[C@@]12CC[C@H](O)[C@](C)(C(=O)OC1)[C@H]2[C@@H]3C(=O)[O-]; InChIKey QYXZQZMPZUEEML-SHJCSGKRSA-M; synonyms GA37; Gibberellin A37; gibberellin A37; gibberellin A37 (closed lactone form); KEGG C14161; MetaCyc CPD-6974; obsolete
GA120 (cpd24678): formula C19H21O4, charge -1, mass 314.0; SMILES C=C1C[C@]23C[C@H]1CC[C@H]2[C@@]12C=CC[C@](C)(C(=O)O1)[C@H]2[C@@H]3C(=O)[O-]; InChIKey WKDIZCSRKTURDM-PKZSZHAESA-M; synonyms gibberellin A120; MetaCyc CPD-6983; reaction: O2 + Gibberellin A9 + Donor-H2 <=> 2 H2O + Acceptor + GA120 (rxn24335)
GA40 (cpd24679): formula C19H23O5, charge -1, mass 332.0; SMILES C=C1C[C@]23C[C@H]1CC[C@H]2[C@@]12C[C@@H](O)C[C@](C)(C(=O)O1)[C@H]2[C@@H]3C(=O)[O-]; InChIKey HHDWSDSMWJQURA-QHBBZOLPSA-M; synonyms gibberellin A40; MetaCyc CPD-6984; reaction: O2 + Gibberellin A9 + Donor-H2 <=> H2O + Acceptor + GA40 (rxn24343)
L-threitol (cpd24681): formula C4H10O4, charge 0, mass 122.0; SMILES OC[C@H](O)[C@@H](O)CO; InChIKey UNXHWFMMPAWVPI-IMJSIDKUSA-N; synonyms (2S,3S)-butane-1,2,3,4-tetrol; D-TREITOL; L-threo-tetritol; MetaCyc CPD-6995; ChEBI 42090; reaction: NAD + L-threitol <=> NADH + H+ + L-Erythrulose (rxn41169)
4Fe-4S (cpd24682): formula Fe4S4, charge 0, mass 351.628; SMILES [SH]12[Fe]3[SH]4[Fe]1[SH]1[Fe]2[SH]3[Fe]41; InChIKey LJBDFODJNLIPKO-UHFFFAOYSA-N; synonyms 4Fe-4S center; 4Fe-4S cluster; 4Fe-4S iron-sulfur center; 4Fe-4S iron-sulfur cluster; CPD-7; Fe4S4 iron-sulfur center; [4Fe-4S]; [4Fe-4S] cluster; MetaCyc CPD-7; reaction: 2 4Fe-4S + NifB <=> H+ + NifB-with-K-cluster (rxn44593)
geranylgeranyl-chlorophyll b (cpd24688): formula C55H64MgN4O6, charge 0, mass 901.439; SMILES C=CC1:C(C):C2:C:C3:[N]4->[Mg]56[N]:2:C:1:C:C1:C(C=O):C(CC):C(:C:C2:C(C):C7:C(:C(:C:4[C@@H](CCC(=O)OC/C=C(\C)CC/C=C(\C)CC/C=C(\C)CCC=C(C)C)[C@@H]3C)[C@@H](C(=O)OC)C7=O):[N]:25):[N]:1~6; synonyms geranylgeranyl chlorophyll b; MetaCyc CPD-7013; reaction: H+ + Geranylgeranyl diphosphate + Chlorophyllide b <=> PPi + geranylgeranyl-chlorophyll b (rxn24366)